Level of organisation: Organ
Organ: nose
Component: process wounding (MP:0013027), object Nose (FMA:46472), action increased
Upstream events: Increase, Cell death
Taxa (evidence): rodents (high), human (high)
Life stages: All life stages (high)
Sex: Unspecific (high)

Name: Increased, nasal lesions
Key event 2312, AOP-Wiki

Part of:
- Cytochrome oxidase inhibition leading to increased nasal lesions (AOP 368, as adverse outcome)

How it works:
Increased number of nasal lesions, refers to increased injury at the organ level. Among the nasal lesions that are frequently observed are hyperplasia, metaplasia, degeneration, and inflammation (Hardisty et al. 1999; Harkema et al. 2006). Preference is given to document location and tissue layer of the injury (Hardisty et al. 1999; Harkema et al. 2006). The nose detects smells, filters out particles, and helps regulate air temperature and humidity. Damage to the nose can impair ability to avoid odors or detect food.

How it is measured or detected:
Increased nasal lesions are detected from histological examination of nasal tissue.

Taxonomic applicability:
Life Stage: Applies to all life stages after development of the nose.
Sex: Applies to both males and females.
Taxonomic: Primarily studied in humans and laboratory rodents. Plausible for most mammals due to similar nose architecture.

References:
Hardisty, J.F, Garman, R.H., Harkema, J.R., Lomax, L.G., and Morgan, K.T. 1999. Histopathology of nasal olfactory mucosa from selected inhalation toxicity studies conducted with volatile chemicals. Toxicologic Pathology 27(6): 618–627.
Harkema, J.R., Carey, S.A., and Wagner, J.G. 2006. The nose revisited: a brief review of the comparative structure, function, and toxicologic pathology of the nasal epithelium. Toxicologic Pathology 34(3): 252–269.
NOTE: Italics indicate edits from John Frisch March 2025. A full list of updates can be found in the Change Log on the View History page.